Kinetic measurements of one enzymatic reaction (part 2 of 2)
Zea mays: glucose-1-phosphate adenylyltransferase (EC 2.7.7.27). Source: The purification and characterization of ADP-glucose pyrophosphorylase A from developing maize seeds (PMID 758958).
  ATP + alpha-D-Glucose 1-phosphate => Diphosphate + ADP alpha-D-glucoside; tissue endosperm; rate law Michaelis-Menten; pH 8, 37 °C; Km(ATP) 0.00018 M, concentration(alpha-D-Glucose 1-phosphate) 0.0002 M, concentration(ATP) 0 to 0.0002 M
  alpha-D-Glucose 1-phosphate + ATP => Diphosphate + ADP alpha-D-glucoside; tissue endosperm; rate law Michaelis-Menten; pH 8, 37 °C; concentration(alpha-D-Glucose 1-phosphate) 0 to 0.0002 M, Km(alpha-D-Glucose 1-phosphate) 3.8e-05 M, concentration(ATP) 0.0002 M
Zea mays: glucose-1-phosphate adenylyltransferase (EC 2.7.7.27), P23509, SH2 (P55241), SH2 (P55241). Source: Purification and characterization of adenosine diphosphate glucose pyrophosphorylase from maize/potato mosaics (PMID 15951484).
  alpha-D-Glucose 1-phosphate + ATP => ADP alpha-D-glucoside + Diphosphate; tissue endosperm; activated by Glycerate 3-phosphate; rate law Michaelis-Menten; recombinant; pH 7.4, 37 °C; concentration(Glycerate 3-phosphate) 0.01 M, concentration(ATP) 2.5e-05 to 0.003 M, Km(ATP) 0.00026 ± 2.6e-05 M, concentration(alpha-D-Glucose 1-phosphate) 0.004 M, concentration(unknown compound) 0.0002 mg/ml, Vmax 0.0009267 mol s^-1 g^-1, kcat 205 ± 7 s^-1
  alpha-D-Glucose 1-phosphate + ATP => ADP alpha-D-glucoside + Diphosphate; tissue endosperm; recombinant; pH 7.4, 37 °C; kcat 5.1 s^-1, concentration(ATP) 0.004 M, concentration(unknown compound) 0.002 mg/ml, concentration(alpha-D-Glucose 1-phosphate) 2.5e-05 to 0.003 M, Vmax 2.333e-05 mol s^-1 g^-1, EC50(alpha-D-Glucose 1-phosphate) 0.0009 M
  ATP + alpha-D-Glucose 1-phosphate => ADP alpha-D-glucoside + Diphosphate; tissue endosperm; recombinant; pH 7.4, 37 °C; kcat 4.8 s^-1, Vmax 2.167e-05 mol s^-1 g^-1, concentration(alpha-D-Glucose 1-phosphate) 0.004 M, concentration(ATP) 2.5e-05 to 0.003 M, EC50(ATP) 0.00082 M, concentration(unknown compound) 0.002 mg/ml
  alpha-D-Glucose 1-phosphate + ATP => Diphosphate + ADP alpha-D-glucoside; tissue endosperm; activated by Glycerate 3-phosphate; recombinant; pH 7.4, 37 °C; concentration(alpha-D-Glucose 1-phosphate) 0.004 M, concentration(Glycerate 3-phosphate) 0 to 0.005 M, concentration(ATP) 0.004 M, Activation constant(Glycerate 3-phosphate) 0.00025 ± 3.2e-05 M
  alpha-D-Glucose 1-phosphate + ATP => ADP alpha-D-glucoside + Diphosphate; tissue endosperm; activated by Glycerate 3-phosphate; inhibited by Phosphate; recombinant; pH 7.4, 37 °C; concentration(alpha-D-Glucose 1-phosphate) 0.004 M, concentration(ATP) 0.004 M, Ki(Phosphate) 0.00068 ± 0.00012 M, concentration(Glycerate 3-phosphate) 0.0025 M
Zea mays: glucose-1-phosphate adenylyltransferase (EC 2.7.7.27), P23509, LOC541902 (Q947C0), SH2 (P55241), SH2 (P55241). Source: Purification and characterization of adenosine diphosphate glucose pyrophosphorylase from maize/potato mosaics (PMID 15951484).
  ATP + alpha-D-Glucose 1-phosphate => ADP alpha-D-glucoside + Diphosphate; tissue endosperm; activated by Glycerate 3-phosphate
  values for wildtype, pH 7.4, 37.0 °C: Km(alpha-D-Glucose 1-phosphate) 6e-05 M, Km(ATP) 0.00012 M, Km(alpha-D-Glucose 1-phosphate) 4.1e-05 M, Km(ATP) 0.00015 M, kcat(alpha-D-Glucose 1-phosphate) 85 s^-1, kcat(ATP) 98 s^-1
  values for mutant MPss (Q947C0 (maize) 1-199, P23509 (potato) 200-475), pH 7.4, 37.0 °C: Km(alpha-D-Glucose 1-phosphate) 5e-05 M, kcat(alpha-D-Glucose 1-phosphate) 116 s^-1
  values for mutant MPss (Q947C0 (maize): 1-199, P23509 (potato): 200-475), pH 7.4, 37.0 °C: Km(ATP) 0.0001 M, kcat(ATP) 137 s^-1
  values for mutant P2M2Pss (Q947C0 (maize): 72-199, P23509 (potato): rest), pH 7.4, 37.0 °C: Km(alpha-D-Glucose 1-phosphate) 5e-05 M, Km(ATP) 0.00013 M, kcat(alpha-D-Glucose 1-phosphate) 165 s^-1, kcat(ATP) 207 s^-1
  values for wildtype small subunit (P23509, aa 73-521) from Solanum tuberosum, large subunit (P55241) from Zea mays, pH 7.4, 37.0 °C: Km(alpha-D-Glucose 1-phosphate) 7e-05 M, Km(ATP) 0.00026 M, kcat(alpha-D-Glucose 1-phosphate) 169 s^-1, kcat(ATP) 205 s^-1
Zea mays: glucose-1-phosphate adenylyltransferase (EC 2.7.7.27), SH2 (P55241), LOC541902 (Q947C0). Source: Phylogenetic analysis of ADP-glucose pyrophosphorylase subunits reveals a role of subunit interfaces in the allosteric properties of the enzyme (PMID 19625637).
  ATP + alpha-D-Glucose 1-phosphate => Diphosphate + ADP alpha-D-glucoside; tissue endosperm; activated by Glyceraldehyde 3-phosphate; recombinant; pH 7.4, 37 °C; Km(alpha-D-Glucose 1-phosphate) 7e-05 ± 1e-05 M, Activation constant(Glyceraldehyde 3-phosphate) 0.00031 ± 6e-05 M, Km(ATP) 0.00012 ± 2e-05 M, concentration(ATP) 0 to 0.0025 M, concentration(alpha-D-Glucose 1-phosphate) 0 to 0.002 M, concentration(Glyceraldehyde 3-phosphate) 0 to 0.015 M, kcat 39.17 ± 1.23 s^-1
  ATP + alpha-D-Glucose 1-phosphate => Diphosphate + ADP alpha-D-glucoside; tissue endosperm; activated by Glyceraldehyde 3-phosphate
  alpha-D-Glucose 1-phosphate + ATP => ADP alpha-D-glucoside + Diphosphate; tissue endosperm; activated by Glyceraldehyde 3-phosphate; inhibited by Phosphate; rate law Inhibition; recombinant; pH 7.4, 37 °C; concentration(Glyceraldehyde 3-phosphate) 0.015 M, concentration(alpha-D-Glucose 1-phosphate) 0.002 M, concentration(ATP) 0.0025 M, Ki(Phosphate) 0.0168 ± 0.00384 M
  ATP + alpha-D-Glucose 1-phosphate => Diphosphate + ADP alpha-D-glucoside; tissue endosperm; activated by Glyceraldehyde 3-phosphate; inhibited by Phosphate
  alpha-D-Glucose 1-phosphate + ATP => Diphosphate + ADP alpha-D-glucoside; tissue endosperm; activated by Glyceraldehyde 3-phosphate
  ATP + alpha-D-Glucose 1-phosphate => ADP alpha-D-glucoside + Diphosphate; tissue endosperm; activated by Glyceraldehyde 3-phosphate; inhibited by Phosphate
  alpha-D-Glucose 1-phosphate + ATP => Diphosphate + ADP alpha-D-glucoside; tissue endosperm; activated by Glyceraldehyde 3-phosphate; inhibited by Phosphate
  alpha-D-Glucose 1-phosphate + ATP => ADP alpha-D-glucoside + Diphosphate; tissue endosperm; activated by Glyceraldehyde 3-phosphate; inhibited by Phosphate
  alpha-D-Glucose 1-phosphate + ATP => ADP alpha-D-glucoside + Diphosphate; tissue endosperm; activated by Glyceraldehyde 3-phosphate
  ATP + alpha-D-Glucose 1-phosphate => ADP alpha-D-glucoside + Diphosphate; tissue endosperm; activated by Glyceraldehyde 3-phosphate
Zea mays: glucose-1-phosphate adenylyltransferase (EC 2.7.7.27), SH2 (P55241), LOC541902 (Q947C0). Source: Probing allosteric binding sites of the maize endosperm ADP-glucose pyrophosphorylase (PMID 19889875).
  alpha-D-Glucose 1-phosphate + ATP => Diphosphate + ADP alpha-D-glucoside; tissue endosperm; activated by Glycerate 3-phosphate; recombinant; pH 7.4, 37 °C; concentration(alpha-D-Glucose 1-phosphate) 0.002 M, kcat 98 ± 1 s^-1, concentration(Glycerate 3-phosphate) 0.01 M, Km(ATP) 0.00012 ± 3e-06 M
  alpha-D-Glucose 1-phosphate + ATP => ADP alpha-D-glucoside + Diphosphate; tissue endosperm; activated by Glycerate 3-phosphate
  alpha-D-Glucose 1-phosphate + ATP => Diphosphate + ADP alpha-D-glucoside; tissue endosperm; activated by Glycerate 3-phosphate
  ATP + alpha-D-Glucose 1-phosphate => Diphosphate + ADP alpha-D-glucoside; tissue endosperm; activated by Glycerate 3-phosphate
  ATP + alpha-D-Glucose 1-phosphate => ADP alpha-D-glucoside + Diphosphate; tissue endosperm; activated by Glycerate 3-phosphate
  alpha-D-Glucose 1-phosphate + ATP => ADP alpha-D-glucoside + Diphosphate; tissue endosperm; activated by Fructose 6-phosphate
  ATP + alpha-D-Glucose 1-phosphate => Diphosphate + ADP alpha-D-glucoside; tissue endosperm; activated by Fructose 6-phosphate; recombinant; pH 7.4, 37 °C; concentration(alpha-D-Glucose 1-phosphate) 0.002 M, concentration(Fructose 6-phosphate) 0.01 M, Km(ATP) 5.7e-05 ± 8e-06 M
  ATP + alpha-D-Glucose 1-phosphate => ADP alpha-D-glucoside + Diphosphate; tissue endosperm; activated by Glucose 6-phosphate
  ATP + alpha-D-Glucose 1-phosphate => ADP alpha-D-glucoside + Diphosphate; tissue endosperm; activated by Glucose 6-phosphate; recombinant; pH 7.4, 37 °C; Km(ATP) 0.0001 ± 2e-05 M, concentration(Glucose 6-phosphate) 0.05 M, concentration(alpha-D-Glucose 1-phosphate) 0.002 M
  alpha-D-Glucose 1-phosphate + ATP => Diphosphate + ADP alpha-D-glucoside; tissue endosperm; activated by Glycerate 3-phosphate; rate law Allosteric activation; recombinant; pH 7.4, 37 °C; concentration(alpha-D-Glucose 1-phosphate) 0.002 M, Activation constant(Glycerate 3-phosphate) 0.00022 ± 3e-05 M, concentration(ATP) 0.001 M
  alpha-D-Glucose 1-phosphate + ATP => ADP alpha-D-glucoside + Diphosphate; tissue endosperm; activated by Fructose 6-phosphate; rate law Allosteric activation; recombinant; pH 7.4, 37 °C; Activation constant(Fructose 6-phosphate) 0.0006 ± 0.0001 M, concentration(alpha-D-Glucose 1-phosphate) 0.002 M, concentration(ATP) 0.001 M
  ATP + alpha-D-Glucose 1-phosphate => Diphosphate + ADP alpha-D-glucoside; tissue endosperm; activated by Glucose 6-phosphate; rate law Allosteric activation; recombinant; pH 7.4, 37 °C; concentration(ATP) 0.001 M, concentration(alpha-D-Glucose 1-phosphate) 0.002 M, Activation constant(Glucose 6-phosphate) 0.004 ± 0.0008 M
  ATP + alpha-D-Glucose 1-phosphate => Diphosphate + ADP alpha-D-glucoside; tissue endosperm; activated by Fructose 6-phosphate
  ATP + alpha-D-Glucose 1-phosphate => ADP alpha-D-glucoside + Diphosphate; tissue endosperm; activated by Fructose 6-phosphate
  alpha-D-Glucose 1-phosphate + ATP => ADP alpha-D-glucoside + Diphosphate; tissue endosperm; activated by Glucose 6-phosphate
  alpha-D-Glucose 1-phosphate + ATP => Diphosphate + ADP alpha-D-glucoside; tissue endosperm; activated by Fructose 6-phosphate
  ATP + alpha-D-Glucose 1-phosphate => ADP alpha-D-glucoside + Diphosphate; tissue endosperm; activated by Glucose 6-phosphate; inhibited by Phosphate; rate law Competitive inhibition; recombinant; pH 7.4, 37 °C; concentration(ATP) 0.001 M, concentration(Glucose 6-phosphate) 0.025 M, concentration(alpha-D-Glucose 1-phosphate) 0.002 M, Ki(Phosphate) 0.0011 ± 0.0004 M
  ATP + alpha-D-Glucose 1-phosphate => Diphosphate + ADP alpha-D-glucoside; tissue endosperm; activated by Glycerate 3-phosphate; inhibited by Phosphate
  alpha-D-Glucose 1-phosphate + ATP => Diphosphate + ADP alpha-D-glucoside; tissue endosperm; activated by Fructose 6-phosphate; inhibited by Phosphate
  alpha-D-Glucose 1-phosphate + ATP => ADP alpha-D-glucoside + Diphosphate; tissue endosperm; activated by Glucose 6-phosphate; inhibited by Phosphate
  alpha-D-Glucose 1-phosphate + ATP => Diphosphate + ADP alpha-D-glucoside; tissue endosperm; activated by Fructose 6-phosphate; inhibited by Phosphate; rate law Competitive inhibition; recombinant; pH 7.4, 37 °C; concentration(Fructose 6-phosphate) 0.005 M, concentration(ATP) 0.001 M, Ki(Phosphate) 0.001 ± 0.0004 M, concentration(alpha-D-Glucose 1-phosphate) 0.002 M
  alpha-D-Glucose 1-phosphate + ATP => ADP alpha-D-glucoside + Diphosphate; tissue endosperm; activated by Glycerate 3-phosphate; inhibited by Phosphate
  ATP + alpha-D-Glucose 1-phosphate => Diphosphate + ADP alpha-D-glucoside; tissue endosperm; activated by Glucose 6-phosphate; inhibited by Phosphate
  ATP + alpha-D-Glucose 1-phosphate => ADP alpha-D-glucoside + Diphosphate; tissue endosperm; activated by Glycerate 3-phosphate; inhibited by Phosphate
  ATP + alpha-D-Glucose 1-phosphate => ADP alpha-D-glucoside + Diphosphate; tissue endosperm; activated by Glucose 6-phosphate; inhibited by Phosphate
  ATP + alpha-D-Glucose 1-phosphate => ADP alpha-D-glucoside + Diphosphate; tissue endosperm; activated by Fructose 6-phosphate; inhibited by Phosphate
  alpha-D-Glucose 1-phosphate + ATP => Diphosphate + ADP alpha-D-glucoside; tissue endosperm; activated by Glycerate 3-phosphate; inhibited by Phosphate
  alpha-D-Glucose 1-phosphate + ATP => ADP alpha-D-glucoside + Diphosphate; tissue endosperm; activated by Fructose 6-phosphate; inhibited by Phosphate
  alpha-D-Glucose 1-phosphate + ATP => Diphosphate + ADP alpha-D-glucoside; tissue endosperm; activated by Glucose 6-phosphate; inhibited by Phosphate
Zea mays: glucose-1-phosphate adenylyltransferase (EC 2.7.7.27), LOC541902 (Q947C0), P23509, SH2 (P55241), SH2 (P55241). Source: Purification and characterization of adenosine diphosphate glucose pyrophosphorylase from maize/potato mosaics (PMID 15951484).
  ATP + alpha-D-Glucose 1-phosphate => Diphosphate + ADP alpha-D-glucoside; tissue endosperm; activated by Glycerate 3-phosphate
  ATP + alpha-D-Glucose 1-phosphate => ADP alpha-D-glucoside + Diphosphate; tissue endosperm; activated by Glycerate 3-phosphate
  alpha-D-Glucose 1-phosphate + ATP => Diphosphate + ADP alpha-D-glucoside; tissue endosperm
  alpha-D-Glucose 1-phosphate + ATP => ADP alpha-D-glucoside + Diphosphate; tissue endosperm
  ATP + alpha-D-Glucose 1-phosphate => Diphosphate + ADP alpha-D-glucoside; tissue endosperm
  alpha-D-Glucose 1-phosphate + ATP => ADP alpha-D-glucoside + Diphosphate; tissue endosperm; activated by Glycerate 3-phosphate
  ATP + alpha-D-Glucose 1-phosphate => ADP alpha-D-glucoside + Diphosphate; tissue endosperm; activated by Glycerate 3-phosphate; inhibited by Phosphate
  alpha-D-Glucose 1-phosphate + ATP => Diphosphate + ADP alpha-D-glucoside; tissue endosperm; activated by Glycerate 3-phosphate; inhibited by Phosphate
  values for wildtype, pH 7.4, 37.0 °C: Km(alpha-D-Glucose 1-phosphate) 6e-05 M, Km(ATP) 0.00012 M, Km(alpha-D-Glucose 1-phosphate) 4.1e-05 M, Km(ATP) 0.00015 M, kcat(alpha-D-Glucose 1-phosphate) 85 s^-1, kcat(ATP) 98 s^-1
  values for mutant MPss (Q947C0 (maize) 1-199, P23509 (potato) 200-475), pH 7.4, 37.0 °C: Km(alpha-D-Glucose 1-phosphate) 5e-05 M, kcat(alpha-D-Glucose 1-phosphate) 116 s^-1
  values for mutant MPss (Q947C0 (maize): 1-199, P23509 (potato): 200-475), pH 7.4, 37.0 °C: Km(ATP) 0.0001 M, kcat(ATP) 137 s^-1
  values for mutant P2M2Pss (Q947C0 (maize): 72-199, P23509 (potato): rest), pH 7.4, 37.0 °C: Km(alpha-D-Glucose 1-phosphate) 5e-05 M, Km(ATP) 0.00013 M, kcat(alpha-D-Glucose 1-phosphate) 165 s^-1, kcat(ATP) 207 s^-1
  values for wildtype small subunit (P23509, aa 73-521) from Solanum tuberosum, large subunit (P55241) from Zea mays, pH 7.4, 37.0 °C: Km(alpha-D-Glucose 1-phosphate) 7e-05 M, Km(ATP) 0.00026 M, kcat(alpha-D-Glucose 1-phosphate) 169 s^-1, kcat(ATP) 205 s^-1
Zea mays: glucose-1-phosphate adenylyltransferase (EC 2.7.7.27), LOC541902 (Q947C0), SH2 (P55241), SH2 (P55241). Source: Purification and characterization of adenosine diphosphate glucose pyrophosphorylase from maize/potato mosaics (PMID 15951484).
  ATP + alpha-D-Glucose 1-phosphate => Diphosphate + ADP alpha-D-glucoside; tissue endosperm; activated by Glycerate 3-phosphate; rate law Michaelis-Menten; recombinant; pH 7.4, 37 °C; concentration(Glycerate 3-phosphate) 0.005 M, Vmax 0.0001967 mol s^-1 g^-1, Km(ATP) 0.00015 M, concentration(unknown compound) 0.0002 mg/ml, concentration(ATP) 2.5e-05 to 0.003 M, concentration(alpha-D-Glucose 1-phosphate) 0.004 M
  alpha-D-Glucose 1-phosphate + ATP => Diphosphate + ADP alpha-D-glucoside; tissue endosperm; recombinant; pH 7.4, 37 °C; concentration(alpha-D-Glucose 1-phosphate) 2.5e-05 to 0.003 M, concentration(ATP) 0.004 M, kcat 5.9 s^-1, EC50(alpha-D-Glucose 1-phosphate) 0.0013 M, concentration(unknown compound) 0.002 mg/ml, Vmax 2.667e-05 mol s^-1 g^-1
  ATP + alpha-D-Glucose 1-phosphate => Diphosphate + ADP alpha-D-glucoside; tissue endosperm; recombinant; pH 7.4, 37 °C; concentration(unknown compound) 0.002 mg/ml, EC50(ATP) 0.00084 M, kcat 5.1 s^-1, concentration(ATP) 2.5e-05 to 0.003 M, Vmax 2.333e-05 mol s^-1 g^-1, concentration(alpha-D-Glucose 1-phosphate) 0.004 M
  alpha-D-Glucose 1-phosphate + ATP => ADP alpha-D-glucoside + Diphosphate; tissue endosperm; activated by Glycerate 3-phosphate; recombinant; pH 7.4, 37 °C; Activation constant(Glycerate 3-phosphate) 0.00017 ± 1.5e-05 M, concentration(alpha-D-Glucose 1-phosphate) 0.004 M, concentration(Glycerate 3-phosphate) 0 to 0.005 M, concentration(ATP) 0.004 M
Zea mays: glucose-1-phosphate adenylyltransferase (EC 2.7.7.27), LOC541902 (Q947C0), SH2 (P55241), LOC541902 (Q947C0). Source: Purification and characterization of adenosine diphosphate glucose pyrophosphorylase from maize/potato mosaics (PMID 15951484).
  alpha-D-Glucose 1-phosphate + ATP => Diphosphate + ADP alpha-D-glucoside; tissue endosperm; activated by Glycerate 3-phosphate; rate law Michaelis-Menten; recombinant; pH 7.4, 37 °C; concentration(Glycerate 3-phosphate) 0.01 M, Vmax 0.000445 mol s^-1 g^-1, concentration(ATP) 0.004 M, Km(alpha-D-Glucose 1-phosphate) 6e-05 ± 1e-06 M, kcat 85 ± 1 s^-1, concentration(unknown compound) 0.0002 mg/ml, concentration(alpha-D-Glucose 1-phosphate) 2.5e-05 to 0.003 M
  alpha-D-Glucose 1-phosphate + ATP => Diphosphate + ADP alpha-D-glucoside; tissue endosperm; activated by Glycerate 3-phosphate; rate law Michaelis-Menten; recombinant; pH 7.4, 37 °C; concentration(ATP) 2.5e-05 to 0.003 M, concentration(Glycerate 3-phosphate) 0.01 M, concentration(alpha-D-Glucose 1-phosphate) 0.004 M, concentration(unknown compound) 0.0002 mg/ml, Km(ATP) 0.00012 ± 3e-06 M, Vmax 0.000445 mol s^-1 g^-1, kcat 98 ± 1 s^-1
  alpha-D-Glucose 1-phosphate + ATP => Diphosphate + ADP alpha-D-glucoside; tissue endosperm; activated by Glycerate 3-phosphate; rate law Michaelis-Menten; recombinant; pH 7.4, 37 °C; concentration(alpha-D-Glucose 1-phosphate) 2.5e-05 to 0.003 M, concentration(ATP) 0.004 M, Vmax 0.0001933 mol s^-1 g^-1, concentration(Glycerate 3-phosphate) 0.005 M, concentration(unknown compound) 0.0002 mg/ml, Km(alpha-D-Glucose 1-phosphate) 4.1e-05 M
  alpha-D-Glucose 1-phosphate + ATP => ADP alpha-D-glucoside + Diphosphate; tissue endosperm; activated by Glycerate 3-phosphate; inhibited by Phosphate; recombinant; pH 7.4, 37 °C; concentration(alpha-D-Glucose 1-phosphate) 0.004 M, Ki(Phosphate) 0.00296 ± 0.00012 M, concentration(Glycerate 3-phosphate) 0.0025 M, concentration(ATP) 0.004 M

Reaction: ATP + alpha-D-Glucose 1-phosphate <-> Diphosphate + ADP alpha-D-glucoside (SABIO-RK)